Relations of Homo sapiens DIS3L in Comparative Toxicogenomics Database, through Pathway Commons

DIS3L is affected by (-)-epigallocatechin 3-gallate [PMID 22079256]; 2-methylcholine [PMID 21179406]; DDE [PMID 32892578]; Resveratrol [PMID 23557933]; all-trans-retinoic acid [PMID 33167477]; benzo[a]pyrene [PMID 27901495]; cobalt dichloride [PMID 19320972]; copper(II) oxide [PMID 22077320]; copper(II) sulfate [PMID 19549813]; cyclosporin A [PMID 25562108]; doxorubicin [PMID 29803840]; formaldehyde [PMID 23649840]; methotrexate [PMID 17400583]; paracetamol [PMID 21420995, 33387578]; perfluorohexanesulfonic acid [PMID 25812627]; perfluorooctane-1-sulfonic acid [PMID 25812627]; perfluorooctanoic acid [PMID 25812627]; potassium chromate [PMID 22079256]; tunicamycin [PMID 29453283]; urethane [PMID 28818685]; valproic acid [PMID 17292431, 23179753, 25979313, 29154799].